Pathway: methylglyoxal degradation
Organism: Rhodobacter capsulatus (Rhodopseudomonas capsulata)

Class: Secondary metabolite metabolism

Sub-pathway: (R)-lactate from methylglyoxal
Step 2 of 2: Hydroxyacylglutathione hydrolase, gene gloB, UniProt P96981, EC 3.1.2.6
  an S-(2-hydroxyacyl)glutathione + H2O = a 2-hydroxy carboxylate + glutathione + H(+) [RHEA:21864]
  Cofactors: Zn(2+)
  Evidence for the pathway: by sequence model
